ARFGAP2 (ADP-ribosylation factor GTPase activating protein 2)
Signalling relations curated in SPIKE. Organism: Homo sapiens.

- Interacts with: IPO8 (IP) [PMID 16713569]